# C-13(2)-Carboxypyropheophorbide a
KEGG compound C18063
Also called: C-13(2)-Carboxylpyropheophorbide a

[Properties]
- Formula: C34H34N4O5
- Exact mass: 578.2529
- Mol weight: 578.66

[Reactions]
- Pheophorbide a + H2O <=> C-13(2)-Carboxypyropheophorbide a + Methanol (R08975, EC 3.1.1.82)
- C-13(2)-Carboxypyropheophorbide a <=> Pyropheophorbide a + CO2 (R08976, EC 3.1.1.82)

[Cross-references]
- PubChem: 96024282
- ChEBI: 48399
- J-GLOBAL: J296.423F
